Oxamyl
KEGG compound C18419

Properties
* Formula: C7H13N3O3S
* Exact mass: 219.0678
* Mol weight: 219.26

Classification
* Pesticides > Pesticides > Insecticides > Carbamate insecticides

Cross-references
* CAS: 23135-22-0
* PubChem: 124489093
